bisphenol A (part 3 of 8)
Ovis aries, Comparative Toxicogenomics Database, MeSH C006780

- Tunicamycin promotes the reaction [bisphenol A results in increased expression of DDIT3 mRNA] (PMID 37691111)
- Tunicamycin promotes the reaction [bisphenol A results in increased expression of DDIT3 protein] (PMID 37691111)
- [[Biotin co-treated with Pantothenic Acid co-treated with INS protein co-treated with Dexamethasone co-treated with 1-Methyl-3-isobutylxanthine co-treated with Rosiglitazone] results in increased susceptibility to bisphenol A] which results in decreased expression of DENND1B mRNA (PMID 35504463)
- [[Biotin co-treated with Pantothenic Acid co-treated with INS protein co-treated with Dexamethasone co-treated with 1-Methyl-3-isobutylxanthine co-treated with Rosiglitazone] results in increased susceptibility to bisphenol A] which results in decreased expression of DENND1C mRNA (PMID 35504463)
- [[Biotin co-treated with Pantothenic Acid co-treated with INS protein co-treated with Dexamethasone co-treated with 1-Methyl-3-isobutylxanthine co-treated with Rosiglitazone] results in increased susceptibility to bisphenol A] which results in decreased expression of DENND5B mRNA (PMID 35504463)
- neohesperidin inhibits the reaction [bisphenol A results in decreased expression of DES mRNA] (PMID 39083871)
- [[Biotin co-treated with Pantothenic Acid co-treated with INS protein co-treated with Dexamethasone co-treated with 1-Methyl-3-isobutylxanthine co-treated with Rosiglitazone] results in increased susceptibility to bisphenol A] which results in decreased expression of DGKE mRNA (PMID 35504463)
- [[Biotin co-treated with Pantothenic Acid co-treated with INS protein co-treated with Dexamethasone co-treated with 1-Methyl-3-isobutylxanthine co-treated with Rosiglitazone] results in increased susceptibility to bisphenol A] which results in decreased expression of DGKH mRNA (PMID 35504463)
- [[Biotin co-treated with Pantothenic Acid co-treated with INS protein co-treated with Dexamethasone co-treated with 1-Methyl-3-isobutylxanthine co-treated with Rosiglitazone] results in increased susceptibility to bisphenol A] which results in decreased expression of DKK3 mRNA (PMID 35504463)
- [[Biotin co-treated with Pantothenic Acid co-treated with INS protein co-treated with Dexamethasone co-treated with 1-Methyl-3-isobutylxanthine co-treated with Rosiglitazone] results in increased susceptibility to bisphenol A] which results in decreased expression of DKKL1 mRNA (PMID 35504463)
- bisphenol A inhibits the reaction [Am 580 results in increased expression of DMC1 mRNA] (PMID 35667523)
- [[Biotin co-treated with Pantothenic Acid co-treated with INS protein co-treated with Dexamethasone co-treated with 1-Methyl-3-isobutylxanthine co-treated with Rosiglitazone] results in increased susceptibility to bisphenol A] which results in decreased expression of DNAAF9 mRNA (PMID 35504463)
- [[Biotin co-treated with Pantothenic Acid co-treated with INS protein co-treated with Dexamethasone co-treated with 1-Methyl-3-isobutylxanthine co-treated with Rosiglitazone] results in increased susceptibility to bisphenol A] which results in decreased expression of DNHD1 mRNA (PMID 35504463)
- [[Biotin co-treated with Pantothenic Acid co-treated with INS protein co-treated with Dexamethasone co-treated with 1-Methyl-3-isobutylxanthine co-treated with Rosiglitazone] results in increased susceptibility to bisphenol A] which results in decreased expression of DOCK5 mRNA (PMID 35504463)
- [[Biotin co-treated with Pantothenic Acid co-treated with INS protein co-treated with Dexamethasone co-treated with 1-Methyl-3-isobutylxanthine co-treated with Rosiglitazone] results in increased susceptibility to bisphenol A] which results in decreased expression of DOCK6 mRNA (PMID 35504463)
- [[Biotin co-treated with Pantothenic Acid co-treated with INS protein co-treated with Dexamethasone co-treated with 1-Methyl-3-isobutylxanthine co-treated with Rosiglitazone] results in increased susceptibility to bisphenol A] which results in decreased expression of DOCK8 mRNA (PMID 35504463)
- [[Biotin co-treated with Pantothenic Acid co-treated with INS protein co-treated with Dexamethasone co-treated with 1-Methyl-3-isobutylxanthine co-treated with Rosiglitazone] results in increased susceptibility to bisphenol A] which results in decreased expression of DOK4 mRNA (PMID 35504463)
- [[Biotin co-treated with Pantothenic Acid co-treated with INS protein co-treated with Dexamethasone co-treated with 1-Methyl-3-isobutylxanthine co-treated with Rosiglitazone] results in increased susceptibility to bisphenol A] which results in decreased expression of DPYD mRNA (PMID 35504463)
- [[Biotin co-treated with Pantothenic Acid co-treated with INS protein co-treated with Dexamethasone co-treated with 1-Methyl-3-isobutylxanthine co-treated with Rosiglitazone] results in increased susceptibility to bisphenol A] which results in decreased expression of DSG2 mRNA (PMID 35504463)
- [[Biotin co-treated with Pantothenic Acid co-treated with INS protein co-treated with Dexamethasone co-treated with 1-Methyl-3-isobutylxanthine co-treated with Rosiglitazone] results in increased susceptibility to bisphenol A] which results in decreased expression of DUSP6 mRNA (PMID 35504463)
- [[Biotin co-treated with Pantothenic Acid co-treated with INS protein co-treated with Dexamethasone co-treated with 1-Methyl-3-isobutylxanthine co-treated with Rosiglitazone] results in increased susceptibility to bisphenol A] which results in decreased expression of EBF2 mRNA (PMID 35504463)
- [[Biotin co-treated with Pantothenic Acid co-treated with INS protein co-treated with Dexamethasone co-treated with 1-Methyl-3-isobutylxanthine co-treated with Rosiglitazone] results in increased susceptibility to bisphenol A] which results in decreased expression of ECE1 mRNA (PMID 35504463)
- [[Biotin co-treated with Pantothenic Acid co-treated with INS protein co-treated with Dexamethasone co-treated with 1-Methyl-3-isobutylxanthine co-treated with Rosiglitazone] results in increased susceptibility to bisphenol A] which results in decreased expression of EFNA5 mRNA (PMID 35504463)
- [[Biotin co-treated with Pantothenic Acid co-treated with INS protein co-treated with Dexamethasone co-treated with 1-Methyl-3-isobutylxanthine co-treated with Rosiglitazone] results in increased susceptibility to bisphenol A] which results in decreased expression of ELOVL6 mRNA (PMID 35504463)
- [[Biotin co-treated with Pantothenic Acid co-treated with INS protein co-treated with Dexamethasone co-treated with 1-Methyl-3-isobutylxanthine co-treated with Rosiglitazone] results in increased susceptibility to bisphenol A] which results in decreased expression of ENDOD1 mRNA (PMID 35504463)
- [[Biotin co-treated with Pantothenic Acid co-treated with INS protein co-treated with Dexamethasone co-treated with 1-Methyl-3-isobutylxanthine co-treated with Rosiglitazone] results in increased susceptibility to bisphenol A] which affects the expression of ENPP2 mRNA (PMID 35504463)
- [[Biotin co-treated with Pantothenic Acid co-treated with INS protein co-treated with Dexamethasone co-treated with 1-Methyl-3-isobutylxanthine co-treated with Rosiglitazone] results in increased susceptibility to bisphenol A] which results in decreased expression of EPB41L1 mRNA (PMID 35504463)
- [[Biotin co-treated with Pantothenic Acid co-treated with INS protein co-treated with Dexamethasone co-treated with 1-Methyl-3-isobutylxanthine co-treated with Rosiglitazone] results in increased susceptibility to bisphenol A] which results in decreased expression of EPB41L3 mRNA (PMID 35504463)
- [[Biotin co-treated with Pantothenic Acid co-treated with INS protein co-treated with Dexamethasone co-treated with 1-Methyl-3-isobutylxanthine co-treated with Rosiglitazone] results in increased susceptibility to bisphenol A] which results in decreased expression of EPB41L4A mRNA (PMID 35504463)
- [[Biotin co-treated with Pantothenic Acid co-treated with INS protein co-treated with Dexamethasone co-treated with 1-Methyl-3-isobutylxanthine co-treated with Rosiglitazone] results in increased susceptibility to bisphenol A] which results in decreased expression of EPB41L5 mRNA (PMID 35504463)
- [[Biotin co-treated with Pantothenic Acid co-treated with INS protein co-treated with Dexamethasone co-treated with 1-Methyl-3-isobutylxanthine co-treated with Rosiglitazone] results in increased susceptibility to bisphenol A] which results in decreased expression of EPHA2 mRNA (PMID 35504463)
- [[Biotin co-treated with Pantothenic Acid co-treated with INS protein co-treated with Dexamethasone co-treated with 1-Methyl-3-isobutylxanthine co-treated with Rosiglitazone] results in increased susceptibility to bisphenol A] which results in decreased expression of EPHB2 mRNA (PMID 35504463)
- [[Biotin co-treated with Pantothenic Acid co-treated with INS protein co-treated with Dexamethasone co-treated with 1-Methyl-3-isobutylxanthine co-treated with Rosiglitazone] results in increased susceptibility to bisphenol A] which results in decreased expression of ERMP1 mRNA (PMID 35504463)
- [[Biotin co-treated with Pantothenic Acid co-treated with INS protein co-treated with Dexamethasone co-treated with 1-Methyl-3-isobutylxanthine co-treated with Rosiglitazone] results in increased susceptibility to bisphenol A] which results in decreased expression of ERN1 mRNA (PMID 35504463)
- [[Biotin co-treated with Pantothenic Acid co-treated with INS protein co-treated with Dexamethasone co-treated with 1-Methyl-3-isobutylxanthine co-treated with Rosiglitazone] results in increased susceptibility to bisphenol A] which results in decreased expression of ERO1A mRNA (PMID 35504463)
- [[Biotin co-treated with Pantothenic Acid co-treated with INS protein co-treated with Dexamethasone co-treated with 1-Methyl-3-isobutylxanthine co-treated with Rosiglitazone] results in increased susceptibility to bisphenol A] which results in decreased expression of ERRFI1 mRNA (PMID 35504463)
- [[Biotin co-treated with Pantothenic Acid co-treated with INS protein co-treated with Dexamethasone co-treated with 1-Methyl-3-isobutylxanthine co-treated with Rosiglitazone] results in increased susceptibility to bisphenol A] which results in increased expression of F2R mRNA (PMID 35504463)
- [[Biotin co-treated with Pantothenic Acid co-treated with INS protein co-treated with Dexamethasone co-treated with 1-Methyl-3-isobutylxanthine co-treated with Rosiglitazone] results in increased susceptibility to bisphenol A] which results in increased expression of FABP4 mRNA (PMID 35504463)
- [[Biotin co-treated with Pantothenic Acid co-treated with INS protein co-treated with Dexamethasone co-treated with 1-Methyl-3-isobutylxanthine co-treated with Rosiglitazone] results in increased susceptibility to bisphenol A] which results in decreased expression of FAM117B mRNA (PMID 35504463)
- [[Biotin co-treated with Pantothenic Acid co-treated with INS protein co-treated with Dexamethasone co-treated with 1-Methyl-3-isobutylxanthine co-treated with Rosiglitazone] results in increased susceptibility to bisphenol A] which results in decreased expression of FAM184A mRNA (PMID 35504463)
- [[Biotin co-treated with Pantothenic Acid co-treated with INS protein co-treated with Dexamethasone co-treated with 1-Methyl-3-isobutylxanthine co-treated with Rosiglitazone] results in increased susceptibility to bisphenol A] which results in decreased expression of FAM20A mRNA (PMID 35504463)
- [[Biotin co-treated with Pantothenic Acid co-treated with INS protein co-treated with Dexamethasone co-treated with 1-Methyl-3-isobutylxanthine co-treated with Rosiglitazone] results in increased susceptibility to bisphenol A] which results in decreased expression of FARP1 mRNA (PMID 35504463)
- 4-phenylbutyric acid inhibits the reaction [bisphenol A results in increased expression of FAS mRNA] (PMID 37691111)
- Tunicamycin promotes the reaction [bisphenol A results in increased expression of FAS mRNA] (PMID 37691111)
- [[Biotin co-treated with Pantothenic Acid co-treated with INS protein co-treated with Dexamethasone co-treated with 1-Methyl-3-isobutylxanthine co-treated with Rosiglitazone] results in increased susceptibility to bisphenol A] which results in decreased expression of FBN2 mRNA (PMID 35504463)
- [[Biotin co-treated with Pantothenic Acid co-treated with INS protein co-treated with Dexamethasone co-treated with 1-Methyl-3-isobutylxanthine co-treated with Rosiglitazone] results in increased susceptibility to bisphenol A] which results in decreased expression of FGD3 mRNA (PMID 35504463)
- [[Biotin co-treated with Pantothenic Acid co-treated with INS protein co-treated with Dexamethasone co-treated with 1-Methyl-3-isobutylxanthine co-treated with Rosiglitazone] results in increased susceptibility to bisphenol A] which results in decreased expression of FGF11 mRNA (PMID 35504463)
- [[Biotin co-treated with Pantothenic Acid co-treated with INS protein co-treated with Dexamethasone co-treated with 1-Methyl-3-isobutylxanthine co-treated with Rosiglitazone] results in increased susceptibility to bisphenol A] which results in decreased expression of FGFR4 mRNA (PMID 35504463)
- [[Biotin co-treated with Pantothenic Acid co-treated with INS protein co-treated with Dexamethasone co-treated with 1-Methyl-3-isobutylxanthine co-treated with Rosiglitazone] results in increased susceptibility to bisphenol A] which results in decreased expression of FIBIN mRNA (PMID 35504463)
- [[Biotin co-treated with Pantothenic Acid co-treated with INS protein co-treated with Dexamethasone co-treated with 1-Methyl-3-isobutylxanthine co-treated with Rosiglitazone] results in increased susceptibility to bisphenol A] which results in decreased expression of FNDC1 mRNA (PMID 35504463)
- [[Biotin co-treated with Pantothenic Acid co-treated with INS protein co-treated with Dexamethasone co-treated with 1-Methyl-3-isobutylxanthine co-treated with Rosiglitazone] results in increased susceptibility to bisphenol A] which results in decreased expression of FRAS1 mRNA (PMID 35504463)
- [[Biotin co-treated with Pantothenic Acid co-treated with INS protein co-treated with Dexamethasone co-treated with 1-Methyl-3-isobutylxanthine co-treated with Rosiglitazone] results in increased susceptibility to bisphenol A] which results in decreased expression of FRMD4A mRNA (PMID 35504463)
- [[Biotin co-treated with Pantothenic Acid co-treated with INS protein co-treated with Dexamethasone co-treated with 1-Methyl-3-isobutylxanthine co-treated with Rosiglitazone] results in increased susceptibility to bisphenol A] which results in decreased expression of FRY mRNA (PMID 35504463)
- [bisphenol A co-treated with FSHB protein] results in increased expression of GDF9 mRNA (PMID 25778539)
- bisphenol A inhibits the reaction [FSHB protein results in increased abundance of Estradiol] (PMID 25778539)
- [[Biotin co-treated with Pantothenic Acid co-treated with INS protein co-treated with Dexamethasone co-treated with 1-Methyl-3-isobutylxanthine co-treated with Rosiglitazone] results in increased susceptibility to bisphenol A] which results in decreased expression of FZD6 mRNA (PMID 35504463)
- 4-phenylbutyric acid inhibits the reaction [bisphenol A results in decreased expression of GABPB1 mRNA] (PMID 37691111)
- Chloroquine promotes the reaction [bisphenol A results in decreased expression of GABPB1 mRNA] (PMID 36841186)
- Sirolimus inhibits the reaction [bisphenol A results in decreased expression of GABPB1 mRNA] (PMID 36841186)
- Tunicamycin promotes the reaction [bisphenol A results in decreased expression of GABPB1 mRNA] (PMID 37691111)
- [[Biotin co-treated with Pantothenic Acid co-treated with INS protein co-treated with Dexamethasone co-treated with 1-Methyl-3-isobutylxanthine co-treated with Rosiglitazone] results in increased susceptibility to bisphenol A] which results in decreased expression of GALNT10 mRNA (PMID 35504463)
- [[Biotin co-treated with Pantothenic Acid co-treated with INS protein co-treated with Dexamethasone co-treated with 1-Methyl-3-isobutylxanthine co-treated with Rosiglitazone] results in increased susceptibility to bisphenol A] which results in decreased expression of GAN mRNA (PMID 35504463)
- [[Biotin co-treated with Pantothenic Acid co-treated with INS protein co-treated with Dexamethasone co-treated with 1-Methyl-3-isobutylxanthine co-treated with Rosiglitazone] results in increased susceptibility to bisphenol A] which results in decreased expression of GAPDHS mRNA (PMID 35504463)
- [[Biotin co-treated with Pantothenic Acid co-treated with INS protein co-treated with Dexamethasone co-treated with 1-Methyl-3-isobutylxanthine co-treated with Rosiglitazone] results in increased susceptibility to bisphenol A] which results in decreased expression of GDF15 mRNA (PMID 35504463)
- [[Biotin co-treated with Pantothenic Acid co-treated with INS protein co-treated with Dexamethasone co-treated with 1-Methyl-3-isobutylxanthine co-treated with Rosiglitazone] results in increased susceptibility to bisphenol A] which results in decreased expression of GFOD1 mRNA (PMID 35504463)
- bisphenol A inhibits the reaction [GHRH protein results in increased secretion of GH protein] (PMID 15223023)
- bisphenol A results in decreased secretion of and results in decreased expression of GH protein (PMID 15223023)
- [[Biotin co-treated with Pantothenic Acid co-treated with INS protein co-treated with Dexamethasone co-treated with 1-Methyl-3-isobutylxanthine co-treated with Rosiglitazone] results in increased susceptibility to bisphenol A] which results in increased expression of GJA4 mRNA (PMID 35504463)
- [[Biotin co-treated with Pantothenic Acid co-treated with INS protein co-treated with Dexamethasone co-treated with 1-Methyl-3-isobutylxanthine co-treated with Rosiglitazone] results in increased susceptibility to bisphenol A] which results in decreased expression of GJA5 mRNA (PMID 35504463)
- [[Biotin co-treated with Pantothenic Acid co-treated with INS protein co-treated with Dexamethasone co-treated with 1-Methyl-3-isobutylxanthine co-treated with Rosiglitazone] results in increased susceptibility to bisphenol A] which results in decreased expression of GNAT2 mRNA (PMID 35504463)
- [[Biotin co-treated with Pantothenic Acid co-treated with INS protein co-treated with Dexamethasone co-treated with 1-Methyl-3-isobutylxanthine co-treated with Rosiglitazone] results in increased susceptibility to bisphenol A] which results in increased expression of GPAM mRNA (PMID 35504463)
- [[Biotin co-treated with Pantothenic Acid co-treated with INS protein co-treated with Dexamethasone co-treated with 1-Methyl-3-isobutylxanthine co-treated with Rosiglitazone] results in increased susceptibility to bisphenol A] which results in decreased expression of GPATCH2L mRNA (PMID 35504463)
- [[Biotin co-treated with Pantothenic Acid co-treated with INS protein co-treated with Dexamethasone co-treated with 1-Methyl-3-isobutylxanthine co-treated with Rosiglitazone] results in increased susceptibility to bisphenol A] which results in increased expression of GPD1 mRNA (PMID 35504463)
- [[Biotin co-treated with Pantothenic Acid co-treated with INS protein co-treated with Dexamethasone co-treated with 1-Methyl-3-isobutylxanthine co-treated with Rosiglitazone] results in increased susceptibility to bisphenol A] which results in decreased expression of GPM6A mRNA (PMID 35504463)
- [[Biotin co-treated with Pantothenic Acid co-treated with INS protein co-treated with Dexamethasone co-treated with 1-Methyl-3-isobutylxanthine co-treated with Rosiglitazone] results in increased susceptibility to bisphenol A] which results in decreased expression of GPR137B mRNA (PMID 35504463)
- [[Biotin co-treated with Pantothenic Acid co-treated with INS protein co-treated with Dexamethasone co-treated with 1-Methyl-3-isobutylxanthine co-treated with Rosiglitazone] results in increased susceptibility to bisphenol A] which results in decreased expression of GPRC5B mRNA (PMID 35504463)
- [[Biotin co-treated with Pantothenic Acid co-treated with INS protein co-treated with Dexamethasone co-treated with 1-Methyl-3-isobutylxanthine co-treated with Rosiglitazone] results in increased susceptibility to bisphenol A] which results in decreased expression of GPSM1 mRNA (PMID 35504463)
- 4-phenylbutyric acid inhibits the reaction [bisphenol A results in decreased expression of GPX1 mRNA] (PMID 37691111)
- 4-phenylbutyric acid inhibits the reaction [bisphenol A results in decreased expression of GPX1 protein] (PMID 37691111)
- Chloroquine promotes the reaction [bisphenol A results in decreased expression of GPX1 mRNA] (PMID 36841186)
- Chloroquine promotes the reaction [bisphenol A results in decreased expression of GPX1 protein] (PMID 36841186)
- Sirolimus inhibits the reaction [bisphenol A results in decreased expression of GPX1 mRNA] (PMID 36841186)
- Sirolimus inhibits the reaction [bisphenol A results in decreased expression of GPX1 protein] (PMID 36841186)
- Tunicamycin promotes the reaction [bisphenol A results in decreased expression of GPX1 mRNA] (PMID 37691111)
- Tunicamycin promotes the reaction [bisphenol A results in decreased expression of GPX1 protein] (PMID 37691111)
- [[Biotin co-treated with Pantothenic Acid co-treated with INS protein co-treated with Dexamethasone co-treated with 1-Methyl-3-isobutylxanthine co-treated with Rosiglitazone] results in increased susceptibility to bisphenol A] which results in decreased expression of GSDME mRNA (PMID 35504463)
- [[Biotin co-treated with Pantothenic Acid co-treated with INS protein co-treated with Dexamethasone co-treated with 1-Methyl-3-isobutylxanthine co-treated with Rosiglitazone] results in increased susceptibility to bisphenol A] which results in decreased expression of GTF2E1 mRNA (PMID 35504463)
- [[Biotin co-treated with Pantothenic Acid co-treated with INS protein co-treated with Dexamethasone co-treated with 1-Methyl-3-isobutylxanthine co-treated with Rosiglitazone] results in increased susceptibility to bisphenol A] which results in decreased expression of GTF3C4 mRNA (PMID 35504463)
- [[Biotin co-treated with Pantothenic Acid co-treated with INS protein co-treated with Dexamethasone co-treated with 1-Methyl-3-isobutylxanthine co-treated with Rosiglitazone] results in increased susceptibility to bisphenol A] which results in decreased expression of GUCY1B3 mRNA (PMID 35504463)
- [[Biotin co-treated with Pantothenic Acid co-treated with INS protein co-treated with Dexamethasone co-treated with 1-Methyl-3-isobutylxanthine co-treated with Rosiglitazone] results in increased susceptibility to bisphenol A] which results in decreased expression of H6PD mRNA (PMID 35504463)
- [[Biotin co-treated with Pantothenic Acid co-treated with INS protein co-treated with Dexamethasone co-treated with 1-Methyl-3-isobutylxanthine co-treated with Rosiglitazone] results in increased susceptibility to bisphenol A] which results in decreased expression of HBEGF mRNA (PMID 35504463)
- [[Biotin co-treated with Pantothenic Acid co-treated with INS protein co-treated with Dexamethasone co-treated with 1-Methyl-3-isobutylxanthine co-treated with Rosiglitazone] results in increased susceptibility to bisphenol A] which results in decreased expression of HCN2 mRNA (PMID 35504463)
- [[Biotin co-treated with Pantothenic Acid co-treated with INS protein co-treated with Dexamethasone co-treated with 1-Methyl-3-isobutylxanthine co-treated with Rosiglitazone] results in increased susceptibility to bisphenol A] which results in decreased expression of HEG1 mRNA (PMID 35504463)
- [[Biotin co-treated with Pantothenic Acid co-treated with INS protein co-treated with Dexamethasone co-treated with 1-Methyl-3-isobutylxanthine co-treated with Rosiglitazone] results in increased susceptibility to bisphenol A] which results in decreased expression of HELZ mRNA (PMID 35504463)
- [[Biotin co-treated with Pantothenic Acid co-treated with INS protein co-treated with Dexamethasone co-treated with 1-Methyl-3-isobutylxanthine co-treated with Rosiglitazone] results in increased susceptibility to bisphenol A] which results in increased expression of HIF3A mRNA (PMID 35504463)
- [[Biotin co-treated with Pantothenic Acid co-treated with INS protein co-treated with Dexamethasone co-treated with 1-Methyl-3-isobutylxanthine co-treated with Rosiglitazone] results in increased susceptibility to bisphenol A] which results in decreased expression of HIPK2 mRNA (PMID 35504463)
- [[Biotin co-treated with Pantothenic Acid co-treated with INS protein co-treated with Dexamethasone co-treated with 1-Methyl-3-isobutylxanthine co-treated with Rosiglitazone] results in increased susceptibility to bisphenol A] which results in decreased expression of HMBOX1 mRNA (PMID 35504463)
- [[Biotin co-treated with Pantothenic Acid co-treated with INS protein co-treated with Dexamethasone co-treated with 1-Methyl-3-isobutylxanthine co-treated with Rosiglitazone] results in increased susceptibility to bisphenol A] which results in decreased expression of HMCN1 mRNA (PMID 35504463)
- 4-phenylbutyric acid inhibits the reaction [bisphenol A results in decreased expression of HMOX1 mRNA] (PMID 37691111)
- Chloroquine promotes the reaction [bisphenol A results in decreased expression of HMOX1 mRNA] (PMID 36841186)
- Sirolimus inhibits the reaction [bisphenol A results in decreased expression of HMOX1 mRNA] (PMID 36841186)
- Tunicamycin promotes the reaction [bisphenol A results in decreased expression of HMOX1 mRNA] (PMID 37691111)
- [[Biotin co-treated with Pantothenic Acid co-treated with INS protein co-treated with Dexamethasone co-treated with 1-Methyl-3-isobutylxanthine co-treated with Rosiglitazone] results in increased susceptibility to bisphenol A] which results in decreased expression of HNF4G mRNA (PMID 35504463)
- [[Biotin co-treated with Pantothenic Acid co-treated with INS protein co-treated with Dexamethasone co-treated with 1-Methyl-3-isobutylxanthine co-treated with Rosiglitazone] results in increased susceptibility to bisphenol A] which results in decreased expression of HOOK3 mRNA (PMID 35504463)
- [[Biotin co-treated with Pantothenic Acid co-treated with INS protein co-treated with Dexamethasone co-treated with 1-Methyl-3-isobutylxanthine co-treated with Rosiglitazone] results in increased susceptibility to bisphenol A] which results in increased expression of HSD11B2 mRNA (PMID 35504463)
- 4-phenylbutyric acid inhibits the reaction [bisphenol A results in increased expression of HSPA5 mRNA] (PMID 37691111)
